Relations of Homo sapiens ATP5MGL in Comparative Toxicogenomics Database, through Pathway Commons
This database curates links between chemicals and genes. Its gene-to-gene pairs are inferred by rule, often only because both genes are linked to the same chemical, so the cited papers may not show a direct effect.

ATP5MGL is affected by (-)-epigallocatechin 3-gallate [PMID 22079256]; CGP 52608 [PMID 28238834]; permethrin [PMID 37047231]; potassium chromate [PMID 22079256]; sunitinib [PMID 31533062]; urethane [PMID 28818685]; valproic acid [PMID 29154799, 29501571].
ATP5MGL is in a complex with RORA.